# sperm-egg fusion protein Juno
KEGG ortholog K25530
Symbol: IZUMO1R, FOLR4

Functional classification:
- KEGG Orthology (KO) > Brite Hierarchies > Protein families: signaling and cellular processes > Cilium and associated proteins
- KEGG Orthology (KO) > Brite Hierarchies > Protein families: signaling and cellular processes > Cell adhesion molecules
- KEGG Orthology (KO) > Brite Hierarchies > Protein families: signaling and cellular processes > Glycosylphosphatidylinositol (GPI)-anchored proteins
- Cilium and associated proteins > Motile cilia and associated proteins > Sperm associated proteins
- Cell adhesion molecules > Immunoglobulin superfamily > Other
- Glycosylphosphatidylinositol (GPI)-anchored proteins > Receptors

Genes in model organisms:
- Homo sapiens (human): IZUMO1R
- Mus musculus (house mouse): Izumo1r
- Rattus norvegicus (rat): Izumo1r

Cross-references:
- TC: 9.B.92.1.2

References:
- Bianchi E et al. Juno is the egg Izumo receptor and is essential for mammalian fertilization. Nature 508:483-7 (2014) doi:10.1038/nature13203
